Possible Homo sapiens genes, matched automatically to the figure's text: BCR, CD19, SYK, IRS1

Caption: PI3K-Akt signaling pathway diagram (KEGG ID mcc 04151). Following EK-16A administration, the PI3K-Akt signaling pathway was significantly downregulated. Boxes with yellow backgrounds indicate proteins that were significantly downregulated, including GF, RTK, ECM, BCR, JAK, and the B cell signaling pathway
Paper: Preparation, Oral SNEDDS Formulation, and In Vivo Evaluation of the HIV-1 Latency-Reversing Agent EK-16A. Lu Jin, et al. Molecules. 2026 Jun;31(11). PMC13258040, F5
Pathway figure: PI3K-Akt signaling pathway diagram (KEGG ID mcc 04151)
